Causal activity model. Organism: Homo sapiens.

1. N-acetyllactosaminide beta-1,3-N-acetylglucosaminyltransferase activity, enabled by B3GNT3 [direct assay: PMID 14706853]

Gene products: B3GNT3

Model: B3GNT3 (HGNC:13528)